Automatic matches of the figure's words to Homo sapiens gene names (unchecked): SMC3, SAE1, MDM2, BUB1, BUB3, PCNA, CDK7, CDK1, CDK2, SKP2, MYT1, CDC6, CDC7

Caption: Selected microRNA-target (cell cycle pathways) interaction data. Four microRNAs, namely miR-23b, miR-92b, miR-381 and miR-382, that levels were significantly decreased upon SFN stimulation were subjected to target analysis based on KEGG PATHWAY database and iBioGuide (https://www.advaitabio.com/ibioguide.html). Red circles indicate miR-23b targets, blue circles indicate miR-92b targets, yellow circles indicate miR-381 targets and gray circles indicate miR-382 targets. TGF-β was recognized as a target of miR-23b, miR-92b and miR-381.
Paper: Sulforaphane-Induced Cell Cycle Arrest and Senescence are accompanied by DNA Hypomethylation and Changes in microRNA Profile in Breast Cancer Cells. Anna Lewinska, et al. Theranostics. 2017;7(14):3461-3477. PMC5596436, Figure 7
Pathway figure: Selected microRNA-target (cell cycle pathways) interaction data
